classical-complement-pathway C3/C5 convertase (EC 3.4.21.43): catalytic mechanism

C3/C5 convertase is part of the complement system which is a major defence system in blood plasma against pathogens. The pathway activates the proteases C3 and C5 convertase which cleave proteins C3 and C5 respectively so that the cleaved products can attract phagocytes to the site of infection and tags target cells for elimination by phagocytosis. Also C5 convertase initiates the terminal phase of the complement system, leading to the assembly of the membrane attack complex (MAC). The membrane attack complex creates a pore on the target cell's membrane, inducing cell lysis and death. Both C3 and C5 convertase are made up of the subunits, C2a and C4b. However, C5 convertase in addition to these subunits also has the cleaved product of C3 convertase, C3b, which enables C5 convertase to cleave C5 components. The catalytic subunit of the convertase is C2a which displays the classic serine protease catalytic triad of serine, histidine and aspartate which are key for the mechanism of hydrolysis of peptide bonds with this convertase being specific to Arg-Ser bonds. Interestingly both C3b and C4b subunits contain a specific binding component on their alpha-chain, a thiolacetone ring, made up of the residues -Cys-Gly-Glu-Gln- which can react with hydroxyl or amino groups and enable the binding of this subunit to other molecules, including membranes and other protein subunits. The thiolacetone ring is usually buried in the protein however after cleavage of the alpha-chain by a protease it is exposed and so is liable to attack by nucleophiles such as hydroxyl and amino groups. Both the C4b and C3b subunit of C3/C5 convertases serve as a platform for the assembly of the proteolytically active convertases that mediate downstream activation of the complement system by cleavage of C3 and C5.
Reference protein: Q5JP69
Reaction: Arg-Ser (CHEBI:73819) + water (CHEBI:15377) => L-arginine (CHEBI:16467) + L-serine (CHEBI:17115)

Catalytic residues:
- Asp561 (Asp541 in PDB 2odq chain A, CATH 2.40.10.10): electrostatic stabiliser
- His507 (His487 in PDB 2odq chain A, CATH 2.40.10.10): proton acceptor, proton donor
- Ser679 (Ser659 in PDB 2odq chain A, CATH 2.40.10.10): nucleofuge, nucleophile, proton acceptor, proton donor
- Ser679 (Ser659 in PDB 2odq chain A, CATH 2.40.10.10), main-N: electrostatic stabiliser

Mechanism proposal 1 (rating 3 of 3): The catalytic subunit of C3/C5 convertases, C2a, is a serine protease and contains the key catalytic triad of serine, histidine and aspartate. His 507 acts as a general acid/base which is enabled by the hydrogen bonding to Asp 561 which lowers the pKa of Histidine so that it accepts a proton more willingly. This proton is donated by Ser 679 and upon deprotonation Ser 679 is activated and can nucleophilically attack the carbon of the peptide bond forming the oxyanion intermediate. The negative charge of the oxyanion is stabilised by the oxyanion hole which is made up of the amide backbone of Ser 679. Upon protonation of the nitrogen of the peptide bond the tetrahedral intermediate collapse releasing the serine product. The acylenzyme intermediate is hydrolysed by a water molecule, activated by His 507, to release the arginine product and restore the enzyme to its active state.
Step 1. His 507 deprotonates Ser 679 which activates it to nucleophilically attack the carbon of the carbonyl to produce the oxyanion intermediate.
Step 2. The tetrahedral intermediate collapse upon protonation of the amine by His 507 which releases the serine product and forms the acyl-enzyme.
Step 3. His 507 abstracts a proton from a water which activates it to attack the carbon of the ester bond in a nucleophilic addition and once again produces the oxyanion intermediate.
Step 4. The tetrahedral intermediate once again collapse releasing Ser 679 and the Arginine product. Ser 679 then accepts a proton from His 507 which returns the active site to its native state.
Chemical components: bimolecular nucleophilic addition, overall product formed, native state of enzyme regenerated, proton transfer, unimolecular elimination by the conjugate base, intermediate collapse, overall reactant used, intermediate formation, rate-determining step
References: The crystal structure of C2a, the catalytic fragment of classical pathway C3 and C5 convertase of human complement. (PMID:17234210); Formation of high affinity C5 convertase of the classical pathway of complement. (PMID:12878586)
